Propionyl phosphate (cpd01844) in ModelSEED biochemistry

formula C3H5O5P, charge -2, mass 153.0; SMILES CCC(=O)OP(=O)([O-])[O-]; InChIKey FMNMEQSRDWIBFO-UHFFFAOYSA-L

Synonyms: (propanoyloxy)phosphonate(2-); Propanoyl phosphate; propanoyl phosphate; propanoyl phosphate dianion; propanoyl-P; propionyl-P; propionyl-phosphate

KEGG C02876; MetaCyc PROPIONYL-P; ChEBI 58933; BiGG ppap

Formed in:
- Phosphate + Propionyl-CoA <=> CoA + Propionyl phosphate (rxn00670, EC 2.3.1.-, 2.3.1.222)
- 0.5 O2 + Phosphate + H+ + 2-Oxobutyrate => H2O + CO2 + Propionyl phosphate (rxn00734)
- ATP + Propionate <=> ADP + Propionyl phosphate (rxn00985, EC 2.7.2.1, 2.7.2.15)
- O2 + Phosphate + 2-Oxobutyrate => H2O + CO2 + Propionyl phosphate (rxn12823, EC 1.2.3.-)